Organism: Cricetulus griseus
Source: CORUM 5.0

Subunits:
- Amfr
- INSIG1

Complex: AMFR-INSIG1 complex